Relations of Homo sapiens TM4SF1-AS1 in Comparative Toxicogenomics Database, through Pathway Commons

TM4SF1-AS1 is affected by bisphenol A [PMID 31715268]; propofol [PMID 35238236].